2-hydroxyamino-1-methyl-6-phenylimidazo(4,5-b)pyridine
Homo sapiens, Comparative Toxicogenomics Database, MeSH C060533

2-hydroxyamino-1-methyl-6-phenylimidazo(4,5-b)pyridine results in decreased activity of protein:
- ESR1 (PMID 16533016)

2-hydroxyamino-1-methyl-6-phenylimidazo(4,5-b)pyridine results in increased mutagenesis of protein:
- TP53 (PMID 33189884)

Interactions in context:
- [CYP1A1 protein results in increased metabolism of 2-amino-1-methyl-6-phenylimidazo(4,5-b)pyridine] which results in increased chemical synthesis of 2-hydroxyamino-1-methyl-6-phenylimidazo(4,5-b)pyridine (PMID 17279779)
- [[CYP1A2 protein co-treated with CYP1A1 protein] results in increased hydroxylation of 2-amino-1-methyl-6-phenylimidazo(4,5-b)pyridine] which results in increased chemical synthesis of 2-hydroxyamino-1-methyl-6-phenylimidazo(4,5-b)pyridine (PMID 16167840)
- [CYP1A2 protein results in increased metabolism of 2-amino-1-methyl-6-phenylimidazo(4,5-b)pyridine] which results in increased chemical synthesis of 2-hydroxyamino-1-methyl-6-phenylimidazo(4,5-b)pyridine (PMID 17279779)
- [CYP1A2 protein results in increased metabolism of 2-amino-1-methyl-6-phenylimidazo(4,5-b)pyridine] which results in increased chemical synthesis of 2-hydroxyamino-1-methyl-6-phenylimidazo(4,5-b)pyridine metabolite (PMID 20192249)
- [CYP1B1 protein results in increased metabolism of 2-amino-1-methyl-6-phenylimidazo(4,5-b)pyridine] which results in increased chemical synthesis of 2-hydroxyamino-1-methyl-6-phenylimidazo(4,5-b)pyridine (PMID 17279779)
- [CYP2C19 protein results in increased metabolism of 2-amino-1-methyl-6-phenylimidazo(4,5-b)pyridine] which results in increased chemical synthesis of 2-hydroxyamino-1-methyl-6-phenylimidazo(4,5-b)pyridine (PMID 17279779)
- 2-hydroxyamino-1-methyl-6-phenylimidazo(4,5-b)pyridine inhibits the reaction [Estradiol results in increased activity of ESR1 protein] (PMID 16533016)
- [GSTP1 protein co-treated with Glutathione] inhibits the reaction [Adenosine Triphosphate results in increased activity of 2-hydroxyamino-1-methyl-6-phenylimidazo(4,5-b)pyridine] (PMID 11196146)
- [GSTP1 protein co-treated with Glutathione] inhibits the reaction [[Adenosine Triphosphate results in increased metabolism of 2-hydroxyamino-1-methyl-6-phenylimidazo(4,5-b)pyridine] which results in increased abundance of 2-amino-1-methyl-6-phenolimidazo(4,5-b)pyridine-DNA adduct] (PMID 11196146)
- GSTP1 protein results in decreased susceptibility to 2-hydroxyamino-1-methyl-6-phenylimidazo(4,5-b)pyridine (PMID 11196146)
- NAT1 protein affects the acetylation of and affects the activity of 2-hydroxyamino-1-methyl-6-phenylimidazo(4,5-b)pyridine (PMID 11505221)
- NAT1 protein results in increased metabolism of 2-hydroxyamino-1-methyl-6-phenylimidazo(4,5-b)pyridine (PMID 29596660)
- NAT2 protein results in increased acetylation of 2-hydroxyamino-1-methyl-6-phenylimidazo(4,5-b)pyridine (PMID 12222688)
- NAT2 protein results in increased metabolism of 2-hydroxyamino-1-methyl-6-phenylimidazo(4,5-b)pyridine (PMID 29596660)
- SULT1A1 protein results in increased metabolism of 2-hydroxyamino-1-methyl-6-phenylimidazo(4,5-b)pyridine (PMID 29596660)
- SULT1A1 protein results in increased metabolism of and results in increased activity of 2-hydroxyamino-1-methyl-6-phenylimidazo(4,5-b)pyridine (PMID 12067565)
- UGT1A protein results in increased glucuronidation of 2-hydroxyamino-1-methyl-6-phenylimidazo(4,5-b)pyridine (PMID 15944213)
- UGT1A1 promoter polymorphism affects the metabolism of 2-hydroxyamino-1-methyl-6-phenylimidazo(4,5-b)pyridine (PMID 15986396)
- UGT1A1 promoter polymorphism affects the reaction [2-hydroxyamino-1-methyl-6-phenylimidazo(4,5-b)pyridine binds to Glucuronides] (PMID 15986396)
- UGT1A1 protein promotes the reaction [2-hydroxyamino-1-methyl-6-phenylimidazo(4,5-b)pyridine binds to Glucuronides] (PMID 15986396)
- UGT1A1 protein results in increased glucuronidation of 2-hydroxyamino-1-methyl-6-phenylimidazo(4,5-b)pyridine (PMID 11442279, 15310245)
- UGT1A1 protein results in increased glucuronidation of and results in decreased activity of 2-hydroxyamino-1-methyl-6-phenylimidazo(4,5-b)pyridine (PMID 15769885)
- UGT1A1 protein results in increased metabolism of 2-hydroxyamino-1-methyl-6-phenylimidazo(4,5-b)pyridine (PMID 15986396)
- UGT1A10 protein results in increased glucuronidation of 2-hydroxyamino-1-methyl-6-phenylimidazo(4,5-b)pyridine (PMID 15310245)
- UGT1A3 protein results in increased glucuronidation of 2-hydroxyamino-1-methyl-6-phenylimidazo(4,5-b)pyridine (PMID 15310245)
- UGT1A4 protein promotes the reaction [2-hydroxyamino-1-methyl-6-phenylimidazo(4,5-b)pyridine binds to Glucuronides] (PMID 15986396)
- UGT1A4 protein results in increased glucuronidation of 2-hydroxyamino-1-methyl-6-phenylimidazo(4,5-b)pyridine (PMID 15310245)
- UGT1A4 protein results in increased metabolism of 2-hydroxyamino-1-methyl-6-phenylimidazo(4,5-b)pyridine (PMID 15986396)
- UGT1A7 protein results in increased glucuronidation of 2-hydroxyamino-1-methyl-6-phenylimidazo(4,5-b)pyridine (PMID 15310245)
- UGT1A8 protein promotes the reaction [2-hydroxyamino-1-methyl-6-phenylimidazo(4,5-b)pyridine binds to Glucuronides] (PMID 15986396)
- UGT1A8 protein results in increased glucuronidation of 2-hydroxyamino-1-methyl-6-phenylimidazo(4,5-b)pyridine (PMID 15310245)
- UGT1A8 protein results in increased metabolism of 2-hydroxyamino-1-methyl-6-phenylimidazo(4,5-b)pyridine (PMID 15986396)
- UGT1A9 protein promotes the reaction [2-hydroxyamino-1-methyl-6-phenylimidazo(4,5-b)pyridine binds to Glucuronides] (PMID 15986396)
- UGT1A9 protein results in increased glucuronidation of 2-hydroxyamino-1-methyl-6-phenylimidazo(4,5-b)pyridine (PMID 11375903, 15310245)
- UGT1A9 protein results in increased metabolism of 2-hydroxyamino-1-methyl-6-phenylimidazo(4,5-b)pyridine (PMID 15986396)
- UGT2B10 protein promotes the reaction [2-hydroxyamino-1-methyl-6-phenylimidazo(4,5-b)pyridine binds to Glucuronides] (PMID 15986396)
- UGT2B10 protein results in increased metabolism of 2-hydroxyamino-1-methyl-6-phenylimidazo(4,5-b)pyridine (PMID 15986396)

Effects on cell and tissue processes:
- 2-hydroxyamino-1-methyl-6-phenylimidazo(4,5-b)pyridine results in increased positive regulation of cell death, in Prostate, Cell Line, Tumor (PMID 29596660)
